EC 2.5.1.78: 6,7-dimethyl-8-ribityllumazine synthase (BRENDA) (part 5 of 5)
Reaction: 1-deoxy-L-glycero-tetrulose 4-phosphate + 5-amino-6-(D-ribitylamino)uracil = 6,7-dimethyl-8-(D-ribityl)lumazine + 2 H2O + phosphate

Azuma, Y.; Zschoche, R.; Hilvert, D. The C-terminal peptide of Aquifex aeolicus riboflavin synthase directs encapsulation of native and foreign guests by a cage-forming lumazine synthase (2017), J. Biol. Chem., 292, 10321-10327 .
Organisms: Aquifex aeolicus
Protein: ribH (O66529)
Natural substrates and products: 1-deoxy-L-glycero-tetrulose 4-phosphate + 5-amino-6-(D-ribitylamino)uracil -> 6,7-dimethyl-8-(D-ribityl)lumazine + 2 H2O + phosphate
Function: metabolism (lumazine synthase forms specific inclusion complexes with riboflavin synthase when both proteins are co-expressed in a heterologous host. Encapsulation of specific enzymes in self-assembling protein cages is a hallmark of bacterial compartments that function as counterparts to eukaryotic organelles); physiological function (lumazine synthase forms cage complexes with the cognate riboflavin synthase when both proteins are coproduced in the cytosol of Escherichia coli. A 12-amino acid-long peptide at the C terminus of riboflavin synthase serves as a specific localization sequence responsible for targeting the guest to the protein compartment)
Variants: a 12-amino acid-long peptide at the C terminus of riboflavin synthase serves as a specific localization sequence responsible for targeting the guest to the protein compartment. Covalent fusion of this peptide tag to heterologous guest molecules leads to their internalization into lumazine synthase assemblies both in vivo and in vitro
Cloning: lumazine synthase forms cage complexes with the cognate riboflavin synthase from Aquifex aeolicus when both proteins are co-produced in the cytosol of Escherichia coli. A 12-amino acid-long peptide at the C terminus of riboflavin synthase serves as a specific localization sequence responsible for targeting the guest to the protein compartment
Names used: lumazine synthase

Hiriart, Y.; Rossi, A.H.; Biedma, M.E.; Errea, A.J.; Moreno, G.; Cayet, D.; Rinaldi, J.; Blanca, B.; Sirard, J.C.; Goldbaum, F.; Berguer, P.; Rumbo, M. Characterization of structural and immunological properties of a fusion protein between flagellin from Salmonella and lumazine synthase from Brucella (2017), Protein Sci., 26, 1049-1059 .
Organisms: Brucella abortus, Brucella abortus 2308
Protein: ribH2 (Q2YKV1) [Brucella abortus, Brucella abortus 2308]
Variants: generation of a chimeric protein (BLS-FliC131) by fusing flagellin from Salmonella typhimurium in the N-termini of BLS. The fusion protein is recognized by anti-flagellin and anti-BLS antibodies, keeps the oligomerization capacity of BLS, without affecting the folding of the monomeric protein components. The thermal stability of each fusion partner is conserved. BLS-FliC131 retains the capacity of triggering TLR5. The humoral response against BLS elicited by BLS-FliC131 is stronger than the one elicited by equimolar amounts of BLS1FliC [Brucella abortus]
Application: medicine (generation of a chimeric protein (BLS-FliC131) by fusing flagellin from Salmonella typhimurium in the N-termini of BLS. The fusion protein is recognized by anti-flagellin and anti-BLS antibodies, keeps the oligomerization capacity of BLS, without affecting the folding of the monomeric protein components. The thermal stability of each fusion partner is conserved. BLS-FliC131 retains the capacity of triggering TLR5. The humoral response against BLS elicited by BLS-FliC131 is stronger than the one elicited by equimolar amounts of BLS1FliC) [Brucella abortus]
Names used: BLS [Brucella abortus]; RibH2 [Brucella abortus]